3-methylbut-2-enoyl-CoA(4-)
Type: small molecule
Organism: Homo sapiens
Identifier: CHEBI:57344

Targets:
- 3-methylbut-2-enoyl-CoA(4-) (small molecule) up-regulates the quantity of trans-3-methylglutaconyl-CoA(5-) (small molecule) as its precursor. PMID 17360195